Reaction: 1,2-Diacyl-sn-glycerol(18:0/18:2(9Z,12Z)) + H2O = (9Z,12Z)-octadecadienoate + 1-monoacylglycerol (18:0)
Not balanced or not checked.
Compounds:
- 1,2-Diacyl-sn-glycerol(18:0/18:2(9Z,12Z)) (MNXM1091535; biggM:12dgr180182n6)
- H2O (WATER; mnx:WATER), H2O, charge 0, SMILES [H]O[H]
- (9Z,12Z)-octadecadienoate (MNXM1108069; chebi:30245), C18H31O2, charge -1, SMILES CCCCC/C=C\C/C=C\CCCCCCCC(=O)[O-]
- 1-monoacylglycerol (18:0) (MNXM147679; biggM:mag180)

The same reaction in each source database:
- BiGG: H+ + Linoleic acid (all cis C18:2) n-6 + 1-monoacylglycerol (18:0) = H2O H2O + 1,2-Diacyl-sn-glycerol(18:0/18:2(9Z,12Z))

Names: Diacylglycerol acylhydrolase (18:0/18:2(9Z,12Z))

Source identifiers: BiGG DAGAH_STC_LNA_c
MetaNetX MNXR155560
